Reaction catalysed:
- GTP + H2O = GDP + phosphate + H(+)
Rhea reactions: GTP + H2O = GDP + phosphate + H(+) (RHEA:19669)
Cofactors recorded on its proteins: Mg(2+) (453)
Pathways recorded on its proteins:
- Protein modification; protein ubiquitination (6)

Swiss-Prot proteins (696 in 105 organisms):
- Aedes aegypti (Yellowfever mosquito) (Culex aegypti): Cdc42 (Q16YG0)
- Anopheles gambiae (African malaria mosquito): Cdc42 (Q17031)
- Aplysia californica (California sea hare): RHO (P01122)
- Apostichopus japonicus (Japanese spiky sea cucumber) (Stichopus japonicus): RAC1 (A0A286QZ36)
- Arabidopsis thaliana (Mouse-ear cress): ARF1 (P36397), EHD1 (Q94CF0), EHD2 (B3LF48), ARAC10 (O82481), ARAC11 (P92978), ARAC1 (Q38902), ARAC2 (Q38903), ARAC3 (Q38912), ARAC4 (Q38919), ARAC5 (Q38937), ARAC6 (Q9SBJ6), ARAC7 (O82480), ARAC8 (Q9SU67), ARAC9 (Q9XGU0), SAR1A (O04834), SAR1B (Q01474)
- Artemia salina (Brine shrimp): P18262
- Aspergillus fumigatus (strain ATCC MYA-4609 / CBS 101355 / FGSC A1100 / Af293) (Neosartorya fumigata): rasB (Q4X241)
- Aspergillus nidulans (strain FGSC A4 / ATCC 38163 / CBS 112.46 / NRRL 194 / M139) (Emericella nidulans): rasA (Q12526), rhoA (Q9C3Y4), rhoC (Q96WY0)
- Badhamia polycephala (Many-headed slime mold) (Physarum polycephalum): RAP1 (Q94694), RAS1 (P34729), RAS-2 (P34726)
- Beta vulgaris (Sugar beet): RHO1 (Q39435)
- Bos taurus (Bovine): ARF1 (P84080), ARL2 (Q2TA37), ARL3 (Q2TBW6), ARL8B (Q2KI07), CDC42 (Q2KJ93), RAB13 (Q58DS5), RAB15 (Q1RMR4), RAB18 (Q0IIG8), RAB19 (Q3ZC27), RAB1B (Q2HJH2), RAB21 (Q17R06), RAB25 (Q58DW6), RAB26 (Q29RR0), RAB28 (Q3SWY9), RAB30 (Q17QB7), RAB3A (P11023), RAB3B (P10948), RAB3C (P10949), RAB4A (Q2TBH7), RAB5A (Q0IIG7), RAB5C (Q58DS9), RAB6B (A6QR46), RAB7A (Q3T0F5), RAB8A (A4FV54), RAB8B (Q2HJI8), RABL3 (Q32LJ6), RABL6 (Q08DA0), RAC1 (P62998), RAC2 (Q9TU25), RAP1A (P62833), RAP1B (P61223), RAP2C (Q08DI5), RASL12 (Q08E00), RAB11A (Q2TA29), RAB11B (Q3MHP2), RAB27B (Q8HZJ5), RAB39B (Q17QU4), RERGL (A6QP66), RERG (Q0VCJ7), RHOA (P61585), RHOB (Q3ZBW5), RHOC (Q1RMJ6), RHOF (Q3SZA1), RHOH (Q2HJG3), RHOU (A5D7J5), Rhov (Q17QI8), RND1 (Q2HJ68), RASL11B (Q5E9J3), SAR1A (Q3T0D7), SAR1B (Q3T0T7)
- Botrytis cinerea (Noble rot fungus) (Botryotinia fuckeliana): ras1 (P87018)
- Brassica campestris (Field mustard): SAR1A (O04266), SAR1B (O04267)
- Brassica rapa subsp. pekinensis (Chinese cabbage) (Brassica pekinensis): ARF1 (Q96361)
- Caenorhabditis briggsae: arf-1.2 (Q61LA8), rab-18 (P90726)
- Caenorhabditis elegans: warf-1 (Q94231), arf-1 (Q10943), cdc-42 (Q05062), let-60 (P22981), rab-10 (Q94148), rab-18 (Q8MXS1), ced-10 (Q03206), rac-2 (Q94124), rap-1 (Q18246), rho-1 (Q22038), sar-1 (Q23445)
- Candida albicans (Yeast): RAS1 (P0CY32), RSR1 (P52498)
- Candida albicans (strain SC5314 / ATCC MYA-2876) (Yeast): CDC42 (P0CY33), RHO1 (O42825)
- Candida albicans (strain WO-1) (Yeast): CDC42 (C4YDI6), CRL1 (P33153), RAS1 (C4YKT4)
- Canis lupus familiaris (Dog) (Canis familiaris): CDC42 (P60952), RAB10 (P24409), RAB12 (P51152), RAB13 (F1PTE3), RAB1A (P62822), RAB21 (P55745), RAB25 (E2RQ15), RAB2A (P61105), RAB4B (P61017), RAB5A (P18066), RAB5C (P51147), RAB7A (P18067), RAB8A (P61007), RAB9A (P24408), RAC1 (P62999), RAB11A (P62490), RAB22A (P51154), RAB27A (Q1HE58), RHOA (P24406)
- Carassius auratus (Goldfish): P05774
- Catharanthus roseus (Madagascar periwinkle) (Vinca rosea): ARF1 (O23778)
- Cavia porcellus (Guinea pig): RAC1 (P80236), RAC2 (O88931), NRAS (P12825)
- Chlamydomonas reinhardtii (Chlamydomonas smithii): ARF1 (P51821)
- Colletotrichum gloeosporioides (Anthracnose fungus) (Glomerella cingulata): CDC42 (O94103)
- Colletotrichum trifolii: RAS (O42785)
- Coprinopsis cinerea (Inky cap fungus) (Hormographiella aspergillata): CC-RAS (Q05058)
- Coprinopsis cinerea (strain Okayama-7 / 130 / ATCC MYA-4618 / FGSC 9003) (Inky cap fungus) (Hormographiella aspergillata): CC-RAS (A8NU18)
- Cricetulus griseus (Chinese hamster) (Cricetulus barabensis griseus): SAR1B (Q9QVY3)
- Cricetus cricetus (Black-bellied hamster): RHOG (P84097)
- Cryptococcus deneoformans (strain B-3501A) (Cryptococcus neoformans var. neoformans serotype D): RAS1 (P0CQ43)
- Cryptococcus deneoformans (strain JEC21 / ATCC MYA-565) (Cryptococcus neoformans var. neoformans serotype D): RAS1 (P0CQ42)
- Cyprinus carpio (Common carp): rap1b (Q9YH37), kras (Q9YH38)
- Danio rerio (Zebrafish) (Brachydanio rerio): arl3 (Q1MTE5), rab13 (Q7T3A4), rab4a (Q6PHI9), rab4b (Q68EK7), rabl3 (Q6TNS7), rap1b (Q6TEN1), rasef (A5WW21), RASL12 (Q7SZ59), nras (P79737), rab18b (Q6DHC1), rergla (Q6DGN0), rhoaa (Q6NUX8), rhoab (Q6DHM9), rhoac (Q7T2E8), rhoad (Q6DHE8), rasl11b (Q6P0U3), zgc:110179 (A1DZY4)
- Daucus carota (Wild carrot): ARF1 (P51822)
- Dictyostelium discoideum (Social amoeba): arfA (O00909), rab14 (P36410), rab18 (Q54GY8), rab2A (P36409), rab7A (P36411), rac1A (P34144), rac1B (P34145), rac1C (P34146), racA (P34147), racB (P34148), racC (P34149), racD (P34150), racE (Q23862), racF1 (O96390), racF2 (Q9GPS3), racG (Q9GPS0), racH (Q9GPR7), racI (Q9GPR2), racJ (Q9GPQ9), racL (Q9GPQ8), racM (Q54HZ7), racN (Q54YY4), racO (Q54Z85), rapA (P18613), rapB (Q86L51), rapC (Q55BW0), rasB (P32252), rasC (P32253), rasD (P03967), rasG (P15064), rasS (P32254), rasU (Q55CB0), rasV (Q55CB9), rasW (Q55CC0), rasX (Q55CB8), rasY (Q55CB7), rasZ (Q55CA9), sarA (Q559R0), sarB (Q54Y14)
- Diplobatis ommata (Ocellated electric ray) (Discopyge ommata): P22127, P22124, P22123, P22129, P22122
- Drosophila ananassae (Fruit fly): Ras85D (B3M185)
- Drosophila erecta (Fruit fly): Ras85D (B3NZR4)
- Drosophila grimshawi (Hawaiian fruit fly) (Idiomyia grimshawi): Ras85D (B4JFU8)
- Drosophila mauritiana (Fruit fly): Ras85D (P83832)
- Drosophila melanogaster (Fruit fly): Arf1 (P61209), Cdc42 (P40793), Rab2 (O18333), Rab5 (Q9V3I2), Rab7 (O76742), Rac1 (P40792), Rala (P48555), Rap1 (P08645), Ras85D (P08646), Ras64B (P04388), Rho1 (P48148), RhoL (Q24192)
- Drosophila mojavensis (Fruit fly): Ras85D (B4KB60)
- Drosophila persimilis (Fruit fly): Ras85D (B4GFJ8)
- Drosophila pseudoobscura pseudoobscura (Fruit fly): Cdc42 (Q29HY3), Ras85D (Q295X7)
- Drosophila sechellia (Fruit fly): Ras85D (B4HKC7)
- Drosophila simulans (Fruit fly): Ras85D (P83831)
- Drosophila virilis (Fruit fly): Ras85D (B4LY29)
- Drosophila willistoni (Fruit fly): Ras85D (B4NJ72)
- Drosophila yakuba (Fruit fly): Ras85D (B4PUP5)
- Entamoeba histolytica (strain ATCC 30459 / HM-1:IMSS / ABRM): RACA (Q24814), RACB (Q24815), RACC (Q24816), RACD (Q24817), RACG (O76321), RHO1 (P31021)
- Eremothecium gossypii (strain ATCC 10895 / CBS 109.51 / FGSC 9923 / NRRL Y-1056) (Yeast) (Ashbya gossypii): CDC42 (Q9HF56), RHO1 (Q9HF54), RHO3 (Q9HF51), RHO4 (Q9P8V0)
- Escherichia coli (strain K12): ycjX (P76046)
- Gallus gallus (Chicken): ARF6 (P26990), CDC42 (Q90694), RAB10 (Q5ZIT5), RAB14 (Q5ZKU5), RAB18 (Q5ZLG1), RAB2A (Q90965), RAB5B (Q5ZHW4), RAB5C (Q98932), RAB6A (Q1KME6), RAB8A (Q5F470), RABL3 (Q5ZKR4), RAP1B (Q5ZHX1), HRAS (P08642), NRAS (Q5F352), RAB11A (Q5ZJN2), RAB33B (Q5ZHV1), RHOC (Q9PSX7)
- Geodia cydonium (Sponge): P24498
- Giardia intestinalis (Giardia lamblia): SAR1 (Q8MQT8)
- Gossypium hirsutum (Upland cotton) (Gossypium mexicanum): RAC13 (Q41253), RAC9 (Q41254)
- Haemophilus influenzae (strain ATCC 51907 / DSM 11121 / KW20 / Rd): HI_1637 (P44280)
- Harvey murine sarcoma virus: H-RAS (P01115)
- Homo sapiens (Human): ARF1 (P84077), ARF6 (P62330), ARL2 (P36404), ARL3 (P36405), ARL8B (Q9NVJ2), CDC42 (P60953), CRACR2A (Q9BSW2), RAB10 (P61026), RAB12 (Q6IQ22), RAB13 (P51153), RAB14 (P61106), RAB15 (P59190), RAB17 (Q9H0T7), RAB18 (Q9NP72), RAB19 (A4D1S5), RAB1A (P62820), RAB1B (Q9H0U4), RAB1C (Q92928), RAB20 (Q9NX57), RAB21 (Q9UL25), RAB23 (Q9ULC3), RAB24 (Q969Q5), RAB25 (P57735), RAB26 (Q9ULW5), RAB28 (P51157), RAB2A (P61019), RAB2B (Q8WUD1), RAB30 (Q15771), RAB31 (Q13636), RAB32 (Q13637), RAB34 (Q9BZG1), RAB35 (Q15286), RAB36 (O95755), RAB37 (Q96AX2), RAB38 (P57729), RAB3A (P20336), RAB3B (P20337), RAB3C (Q96E17), RAB3D (O95716), RAB41 (Q5JT25), RAB42 (Q8N4Z0), RAB43 (Q86YS6), RAB44 (Q7Z6P3), RAB4A (P20338), RAB4B (P61018), RAB5A (P20339), RAB5B (P61020), RAB5C (P51148), RAB6A (P20340), RAB6B (Q9NRW1), RAB6C (Q9H0N0), RAB6D (Q53S08), RAB7A (P51149), RAB29 (O14966), RAB8A (P61006), RAB8B (Q92930), RAB9A (P51151), RAB9B (Q9NP90), RABL3 (Q5HYI8), RABL6 (Q3YEC7), RAC1 (P63000), RAC2 (P15153), RAC3 (P60763), RALA (P11233), RALB (P11234), RAP1A (P62834), RAP1B (P61224), RAP2A (P10114), RAP2B (P61225), RAP2C (Q9Y3L5), RASEF (Q8IZ41), ERAS (Q7Z444), HRAS (P01112), KRAS (P01116), RASL12 (Q9NYN1), MRAS (O14807), NRAS (P01111), RAB11A (P62491), RAB11B (Q15907), RAB22A (Q9UL26), RAB27A (P51159), RAB27B (O00194), RAB33A (Q14088), RAB33B (Q9H082), RAB39A (Q14964), RAB39B (Q96DA2), RAB40A (Q8WXH6), RAB40B (Q12829), RAB40C (Q96S21), RAB40AL (P0C0E4), RABL2A (Q9UBK7), RABL2B (Q9UNT1), RERGL (Q9H628), RERG (Q96A58), RHOBTB1 (O94844), RHOBTB2 (Q9BYZ6), RHOA (P61586), RHOB (P62745), RHOC (P08134), RHOD (O00212), RHOF (Q9HBH0), RHOG (P84095), RHOH (Q15669), RHOJ (Q9H4E5), RHOQ (P17081), RHOU (Q7L0Q8), RHOV (Q96L33), RIT1 (Q92963), RIT2 (Q99578), RND1 (Q92730), RND2 (P52198), RND3 (P61587), RAP1BL (A6NIZ1), RRAS2 (P62070), RRAS (P10301), RASL10A (Q92737), RASL10B (Q96S79), RASL11A (Q6T310), RASL11B (Q9BPW5), SAR1A (Q9NR31), SAR1B (Q9Y6B6)
- Hydra vulgaris (Hydra) (Hydra attenuata): RAS1 (P51539), RAS2 (P38976)
- Kirsten murine sarcoma virus: K-RAS (P01117)
- Kluyveromyces lactis (strain ATCC 8585 / CBS 2359 / DSM 70799 / NBRC 1267 / NRRL Y-1140 / WM37) (Yeast) (Candida sphaerica): RHO1 (Q8J212)
- Kryptolebias marmoratus (Mangrove killifish) (Rivulus marmoratus): kras (Q5EFX7)
- Laccaria bicolor (Bicoloured deceiver) (Laccaria laccata var. bicolor): O93856
- Lentinula edodes (Shiitake mushroom) (Lentinus edodes): P28775
- Limanda limanda (Common dab) (Pleuronectes limanda): ras (Q91079)
- Locusta migratoria (Migratory locust): ARF1 (P61210)
- Lotus japonicus (Lotus corniculatus var. japonicus): RAC1 (O04369), RAC2 (Q40220)
- Lymnaea stagnalis (Great pond snail) (Helix stagnalis): RAB18A (Q05976)
- Macaca fascicularis (Crab-eating macaque) (Cynomolgus monkey): ARF1 (Q4R5P2), ARL8B (Q4R4S4), CDC42 (Q4R4R6), RAB1B (Q4R8X3), RAB2A (Q4R4X6), RAB3A (Q4R4R9), RAB5A (P61271), RAB8A (Q4R5P1), RALB (Q4R379), RAP1B (Q4R9D4)
- Meleagris gallopavo (Wild turkey): KRAS (P79800)
- Mesocricetus auratus (Golden hamster): RAB13 (Q5KTJ6), RAB2A (P86207), RAB3B (Q5KTJ7), HRAS (Q60529)
- Moloney murine sarcoma virus (MoMSV): H-RAS (P01113)
- Monodelphis domestica (Gray short-tailed opossum): KRAS (Q07983), NRAS (Q95ME4)
- Mucor circinelloides f. lusitanicus (Mucor racemosus var. lusitanicus): RAS1 (P22278), RAS2 (P22279), RAS3 (P22280)
- Murine sarcoma virus NS.C58: H-RAS (P23175)
- Mus musculus (Mouse): Arf1 (P84078), Arf6 (P62331), Arl2 (Q9D0J4), Arl3 (Q9WUL7), Arl8b (Q9CQW2), Cdc42 (P60766), Cracr2a (Q3UP38), Rab10 (P61027), Rab12 (P35283), Rab13 (Q9DD03), Rab14 (Q91V41), Rab15 (Q8K386), Rab17 (P35292), Rab18 (P35293), Rab19 (P35294), Rab1a (P62821), Rab1b (Q9D1G1), Rab20 (P35295), Rab21 (P35282), Rab23 (P35288), Rab24 (P35290), Rab25 (Q9WTL2), Rab26 (Q504M8), Rab28 (Q99KL7), Rab2a (P53994), Rab2b (P59279), Rab30 (Q923S9), Rab31 (Q921E2), Rab32 (Q9CZE3), Rab34 (Q64008), Rab35 (Q6PHN9), Rab36 (Q8CAM5), Rab37 (Q9JKM7), Rab38 (Q8QZZ8), Rab3a (P63011), Rab3b (Q9CZT8), Rab3c (P62823), Rab3d (P35276), Rab42 (Q0PD08), Rab43 (Q8CG50), Rab44 (Q8CB87), Rab4a (P56371), Rab4b (Q91ZR1), Rab5a (Q9CQD1), Rab5b (P61021), Rab5c (P35278), Rab6a (P35279), Rab6b (P61294), Rab7a (P51150), Rab29 (Q91YQ1), Rab8a (P55258), Rab8b (P61028), Rab9a (Q9R0M6), Rab9b (Q8BHH2), Rabl3 (Q9D4V7), Rabl6 (Q5U3K5), Rac1 (P63001), Rac2 (Q05144), Rac3 (P60764), Rala (P63321), Ralb (Q9JIW9), Rap1a (P62835), Rap1b (Q99JI6), Rap2a (Q80ZJ1), Rap2b (P61226), Rap2c (Q8BU31), Rasef (Q5RI75), Eras (Q7TN89), Hras (Q61411), Kras (P32883), Rasl12 (Q08AT1), Mras (O08989), Nras (P08556), Rab11a (P62492), Rab11b (P46638), Rab22a (P35285), Rab27a (Q9ERI2), Rab27b (Q99P58), Rab33a (P97950), Rab33b (O35963), Rab39a (Q8BHD0), Rab39b (Q8BHC1), Rab40b (Q8VHP8), Rab40c (Q8VHQ4), Rabl2 (E9Q9D5), Rerg (Q8R367), Rhobtb1 (Q9DAK3), Rhobtb2 (Q91V93), Rhoa (Q9QUI0), Rhob (P62746), Rhoc (Q62159), Rhod (P97348), Rhof (Q8BYP3), Rhog (P84096), Rhoh (Q9D3G9), Rhoj (Q9ER71), Rhoq (Q8R527), Rhou (Q9EQT3), Rhov (Q8VDU1), Rit1 (P70426), Rit2 (P70425), Rnd1 (Q8BLR7), Rnd2 (Q9QYM5), Rnd3 (P61588), Rras2 (P62071), Rras (P10833), Rasl10a (Q8K5A4), Rasl10b (Q5SSG5), Rasl11a (Q6IMB1), Rasl11b (Q922H7), Sar1a (P36536), Sar1b (Q9CQC9)
- Neurospora crassa (strain ATCC 24698 / 74-OR23-1A / CBS 708.71 / DSM 1257 / FGSC 987): ras-1 (P22126), ras-2 (Q01387)
- Nicotiana tabacum (Common tobacco): SAR1 (P52885)
- Oryctolagus cuniculus (Rabbit): RAB25 (P46629), RAB2A (Q01971), RAB7A (O97572), RAB11A (P62493)
- Oryza sativa subsp. japonica (Rice): Os01g0813400 (Q06396), RAC1 (Q9SSX0), RAC2 (Q68Y52), RAC3 (Q6Z808), RAC4 (Q67VP4), RAC5 (Q6EP31), RAC6 (Q6ZHA3), RAC7 (Q6Z7L8)
- Oryzias latipes (Japanese rice fish) (Japanese killifish): kras1 (O42277)
- Pan troglodytes (Chimpanzee): RAP1B (A5A6J7)
- Paramecium octaurelia: Rab7a (Q95UJ0)
- Pisum sativum (Garden pea) (Lathyrus oleraceus): RHO1 (Q35638)
- Plasmodium falciparum: ARF1 (Q94650)
- Plasmodium falciparum (isolate 3D7): ARF1 (Q7KQL3), RAB5b (Q76NM7)
- Plasmodium falciparum (isolate NF54): ARF1 (Q25761)
- Pongo abelii (Sumatran orangutan) (Pongo pygmaeus abelii): ARL3 (Q5RCQ6), ARL8B (Q5R6E7), RAB10 (Q5R5U1), RAB14 (Q5R8Z8), RAB18 (Q5R5H5), RAB1B (Q5RE13), RAB28 (Q5RFI2), RAB2A (Q5R6B6), RAB5B (Q5RBG1), RAB5C (Q5R7L7), RAB6A (Q5RAV6), RAB7A (Q5R9Y4), RAB29 (Q5R7A4), RAB8A (Q5R4A3), RAB8B (Q5REC9), RAB9B (Q5R4W9), RALB (Q5R4B8), RAP1B (Q5RDM6), RAP2A (Q5R988), NRAS (Q5RD87), RAB11A (Q5R9M7), RAB33B (Q5R615), RABL2A (Q5R573), RHOA (Q5REY6), RHOC (Q5RCK9), RND3 (Q5R9F4), SAR1A (Q5R548)
- Rasheed rat sarcoma virus: RAS (P01114)
- Rattus norvegicus (Rat): Arf1 (P84079), Arf6 (P62332), Arl2 (O08697), Arl3 (P37996), Arl8b (Q66HA6), Cdc42 (Q8CFN2), Rab10 (P35281), Rab12 (P35284), Rab13 (P35286), Rab14 (P61107), Rab15 (P35289), Rab18 (Q5EB77), Rab19 (Q5M7U5), Rab1A (Q6NYB7), Rab1b (P10536), Rab21 (Q6AXT5), Rab26 (P51156), Rab28 (P51158), Rab2a (P05712), Rab31 (Q6GQP4), Rab34 (Q5U1Y1), Rab35 (Q5U316), Rab3a (P63012), Rab3b (Q63941), Rab3c (P62824), Rab3d (Q63942), Rab43 (Q53B90), Rab4a (P05714), Rab4b (P51146), Rab5a (M0RC99), Rab6a (Q9WVB1), Rab7a (P09527), Rab29 (Q63481), Rab8a (P35280), Rab8b (P70550), Rab9a (Q99P75), Rac1 (Q6RUV5), Rala (P63322), Ralb (P36860), Rap1a (P62836), Rap1b (Q62636), Rap2b (P61227), Hras (P20171), Kras (P08644), Mras (P97538), Nras (Q04970), Rab11a (P62494), Rab11b (O35509), Rab27a (P23640), Rab27b (Q99P74), Rhoa (P61589), Rhob (P62747), Rhoq (Q9JJL4), Rhov (Q9Z1Y0), Rit2 (Q5BJQ5), Rnd3 (Q6SA80), Rras (D3Z8L7), Rasl11a (Q6IMA3), Rasl11b (Q6IMA7), Sar1b (Q5HZY2)
- Saccharomyces cerevisiae (strain ATCC 204508 / S288c) (Baker's yeast): ARF1 (P11076), CDC42 (P19073), RAS1 (P01119), RAS2 (P01120), RHO1 (P06780), RHO2 (P06781), RHO3 (Q00245), RHO4 (Q00246), RHO5 (P53879), RSR1 (P13856)
- Saguinus oedipus (Cotton-top tamarin) (Oedipomidas oedipus): RALA (P63320)
- Salix bakko (Japanese willow): ARF1 (O48649)
- Schizophyllum commune (Split gill fungus): RHO3 (Q9P8J9)
- Schizosaccharomyces pombe (strain 972 / ATCC 24843) (Fission yeast): arf1 (P36579), cdc42 (Q01112), ras1 (P08647), rho1 (Q09914), rho2 (Q10133), rho3 (O13928), rho4 (Q874R1), rho5 (Q9HE04)
- Shewanella oneidensis (strain ATCC 700550 / JCM 31522 / CIP 106686 / LMG 19005 / NCIMB 14063 / MR-1): ycjX (Q8EG04)
- Solanum tuberosum (Potato): P51824
- Sus scrofa (Pig): ARF6 (Q007T5), ARL3 (Q52NJ4), CDC42 (Q007T2), RAB14 (Q52NJ6), RAB1A (Q52NJ2), RAB1B (Q06AU7), RAB32 (Q06AU5), RAB34 (Q06AU4), RAB3A (Q06AU3), RAB5A (Q06AU6), RAP2A (Q06AU2), NRAS (Q2MJK3), RAB11A (Q52NJ1), RAB27A (Q4LE85), RND3 (O77683), SAR1A (Q52NJ3), SAR1B (Q5PYH3)
- Taeniopygia guttata (Zebra finch) (Poephila guttata): ARL3 (B5FYQ0)
- Toxoplasma gondii (strain ATCC 50611 / Me49): RAB11A (A0A125YY17)
- Verticillium dahliae (strain VdLs.17 / ATCC MYA-4575 / FGSC 10137) (Verticillium wilt): RAC1 (G2WXZ2)
- Xenopus laevis (African clawed frog): arf1 (P51643), arf6 (P51645), arl3 (Q8QHI3), rab19 (Q32NQ0), rabl3 (Q6GPS4), ralb-a (Q9YH09), ralb-b (Q6IP71), rap1b (Q7ZXH7), kras (Q05147), nras (Q91806), rasl11b (Q8AVS6)
- Xenopus tropicalis (Western clawed frog) (Silurana tropicalis): rab19 (Q28IZ3), rabl3 (A4IHM6), rap1b (Q640R7), rasef (Q08CX1), rasl11b (Q5FVY2)

This is EC 3.6.5.2, small monomeric GTPase.
Class: Hydrolases (EC 3.-.-.-) > Acting on acid anhydrides (EC 3.6.-.-) > Acting on GTP; involved in cellular and subcellular movement (EC 3.6.5.-)
Comments:
- A family of about 50 enzymes with a molecular mass of 21 kDa that are distantly related to the alpha-subunit of EC 3.6.1.46.
- Involved in cell-growth regulation (Ras subfamily), membrane vesicle traffic and uncoating (Rab and ARF subfamilies), nuclear protein import (Ran subfamily) and organization of the cytoskeleton (Rho and Rac subfamilies).
- Formerly EC 3.6.1.47.
